Kinetic measurements of one enzymatic reaction
Escherichia coli: acetylornithine deacetylase (EC 3.5.1.16), argE (P23908). Source: Mechanistic analysis of the argE-encoded N-acetylornithine deacetylase (PMID 10684608).
  forward direction; cofactor Co2+; rate law Michaelis-Menten; recombinant; pH 7, 25 °C; concentration(Co2+) 0.0001 M, concentration(N-Acetyl-L-methionine) 0 to 0.05 M, kcat 1700 ± 40 s^-1, Km(N-Acetyl-L-methionine) 0.00081 ± 0.0001 M, kcat/Km(N-Acetyl-L-methionine) 2.1e+06 M^-1 s^-1
Lactococcus lactis subsp. cremoris: aminoacylase (EC 3.5.1.14), Q9AH13. Source: Purification and characterisation of a lactococcal aminoacylase (PMID 12682714).
  forward direction; rate law Michaelis-Menten; recombinant; pH 7, 30 °C; Km(N-Acetyl-L-methionine) 0.0077 ± 0.0005 M, Vmax 0.001573 ± 0.00014 mol s^-1 g^-1, concentration(unknown compound) 0.02 mg/ml, concentration(N-Acetyl-L-methionine) 0.001 to 0.04 M
Sus scrofa: aminoacylase (EC 3.5.1.14).
  forward direction; rate law Michaelis-Menten; 25 °C; Vmax 0.004783 ± 0.0001167 katal g^-1, Km(N-Acetyl-L-methionine) 0.00084 ± 4e-05 M
Sus scrofa: aminoacylase (EC 3.5.1.14), ACY1 (P37111). Source: Probing the catalytic center of porcine aminoacylase 1 by site-directed mutagenesis, homology modeling and substrate docking (PMID 16567407).
  forward direction; tissue kidney; rate law Michaelis-Menten; recombinant; 25 °C; Km(N-Acetyl-L-methionine) 0.00125 ± 7e-05 M, Vmax 0.003667 ± 0.0001167 katal g^-1
  forward direction; tissue kidney; Vmax 0.0001067 ± 5e-06 katal g^-1, Km(N-Acetyl-L-methionine) 0.00221 ± 0.0001 M
  forward direction; tissue kidney; Vmax 0.0002267 ± 1e-05 katal g^-1, Km(N-Acetyl-L-methionine) 0.00434 ± 0.00025 M
  forward direction; tissue kidney; Vmax 0.001308 ± 2e-05 katal g^-1, Km(N-Acetyl-L-methionine) 0.00382 ± 0.00016 M
  forward direction; tissue kidney; Vmax 0.003283 ± 8.334e-05 katal g^-1, Km(N-Acetyl-L-methionine) 0.00212 ± 7e-05 M
  forward direction; tissue kidney; Km(N-Acetyl-L-methionine) 0.0012 ± 4e-05 M, Vmax 0.003383 ± 8.334e-05 katal g^-1
  forward direction; tissue kidney; Km(N-Acetyl-L-methionine) 0.00245 ± 0.00018 M, Vmax 0.0005433 ± 1e-05 katal g^-1
Sus scrofa: aminoacylase (EC 3.5.1.14), ACY1 (P37111). Source: Human and porcine aminoacylase I overproduced in a baculovirus expression vector system: evidence for structural and functional identity with enzymes isolated from kidney (PMID 9518469).
  forward direction; tissue kidney; rate law Hill Cooperativity; recombinant; pH 9.7, 25 °C; concentration(N-Acetyl-L-methionine) 0 to 0.03 M, S_half(N-Acetyl-L-methionine) 0.0014 ± 0.0001 M, Hill coefficient(N-Acetyl-L-methionine) 1.4 ± 0.1, Vmax 0.003483 ± 8.334e-05 katal g^-1
  forward direction; tissue kidney; rate law Hill Cooperativity; recombinant; pH 9.7, 25 °C; S_half(N-Acetyl-L-methionine) 0.0018 ± 0.00012 M, concentration(N-Acetyl-L-methionine) 0 to 0.03 M, Hill coefficient(N-Acetyl-L-methionine) 1.5 ± 0.15, Vmax 1.5e-05 ± 8.334e-07 katal g^-1

Reaction: H2O + N-Acetyl-L-methionine <-> L-Methionine + Acetate (SABIO-RK)